Reduced, Presynaptic release of glutamate leads to Decrease of synaptogenesis
Key event relationship 357, AOP-Wiki
Upstream event: Reduced, Presynaptic release of glutamate
Downstream event: Decrease of synaptogenesis

Part of:
- Chronic binding of antagonist to N-methyl-D-aspartate receptors (NMDARs) during brain development induces impairment of learning and memory abilities (AOP 13)

Description:
The presynaptic release of glutamate causes activation of NMDA receptors and initiates synaptogenesis through activation of downstream signalling pathways required for synapse formation (reviewed in Ghiani et al., 2007). Lack or reduced release of glutamate affects the transcription and translation of molecules required in synaptogenesis (reviewed in Ghiani et al., 2007).

Biological plausibility:
The NMDA receptor activation by glutamate during development increases calcium influx, which acts as a secondary signal. Eventually, immediate early genes (IEG) activation is triggered by transcription factors and the proteins required for synapse formation are produced (reviewed in Ghiani et al., 2007).
Glutamate released from entorhinal cortex neurons has been shown to promote synaptogenesis in developing targeted hippocampal neurons (Mattson et al., 1988). Similarly, glutamate has been found to regulate synaptogenesis in the developing visual system of frogs (Cline and Constantine-Paton, 1990).
The ratio of synaptic NR2B over NR2A NMDAR subunits controls spine motility and synaptogenesis, and it has been suggested a structural role for the intracellular C terminus of NR2 in recruiting the signaling and scaffolding molecules necessary for proper synaptogenesis (Gambrill and Barria, 2011).

Empirical evidence:
Include consideration of temporal concordance here
There is no direct evidence linking reduced presynaptic release of glutamate to decreased synaptogenesis as they have not been ever measured both in the same study after exposure to stressors. However, there are findings that strongly link reduced presynaptic release of glutamate to LTP.
Indeed, measures of presynaptic function at glutamatergic synapses in chronically exposed animals have produced results that can be related to the effects of Pb2+ on glutamate and LTP. Focal perfusion of high K+ is used to measure glutamate release and define the Ca+2-dependent and Ca+2-independent components by inclusion or removal of Ca+2 from the perfusion fluid. Animals exposed to 0.2% Pb2+ cause decrease in K+-evoked hippocampal glutamate release, which is an important factor in the elevated threshold and diminishes magnitude of hippocampal LTP (Gilbert et al., 1996, 1999; Lasley and Gilbert, 1996). Furthermore, the same research group showed that chronic exposure to 0.2% Pb2+ diminishes only the K+-stimulated increase in total extracellular glutamate compared to that in control but not in animals under Ca+2-free conditions, suggesting that the exposure-induced decrease in total glutamate release is due to Pb2+ -related decrements in the Ca+2-dependent component.
In animals exhibiting blood Pb2+ levels of 30-40 μg/100 ml, the perforant path stimulation to induce paired-pulse facilitation in dentate gyrus, which is a measure that is primarily mediated by enhanced glutamate release, is reduced (Lasley and Gilbert, 1996; Ruan et al., 1998). Microdialysis experiment in animals with the same Pb2+ values show diminished depolarization-induced hippocampal glutamate release (Lasley and Gilbert, 1996; Lasley et al., 1999).
In another study, rats continuously exposed to 0.1–0.5% Pb2+ in the drinking water beginning at gestational day 15-16 show decrease in total K+-stimulated hippocampal glutamate release (Lasley and Gilbert, 2002). Maximal effects have been seen in the 0.2% group (blood Pb = 40 μg/100 ml). However, these effects have been less evident in the 0.5% group and are no longer present in the 1.0% Pb2+ group (Lasley and Gilbert, 2002). The same finding was found in hippocampal cultures and brain slices acutely exposed to Pb2+ (Braga et al., 1999; Xiao et al., 2006).
More recently, Pb2+ has also been shown to decrease the levels of the vesicular proteins synaptophysin and synaptobrevin and inhibit vesicular release (Neal et al., 2010). Furthermore the same group has reported that chronic in vivo exposure to Pb2+ during development results in a marked inhibition of Schaffer-collateral-CA1 synaptic transmission by inhibiting vesicular release of glutamate, an effect that is not associated with a persistent change in presynaptic calcium entry (Zhang et al., 2015).

Quantitative understanding:
Is it known how much change in the first event is needed to impact the second?
Are there known modulators of the response-response relationships?
Are there models or extrapolation approaches that help describe those relationships?
No enough data is available to address the questions above.

References:
Braga MFM, Pereire EFR, Albuquerque EX. (1999) Nanomolar concentration of lead inhibit glutamatergic and GABAergic transmission in hippocampal neurons. Brain Res. 826: 22–34.
Cline HT, Constantine-Paton M. (1990) NMDA receptor agonist and antagonists alter retinal ganglion cell arbor structure in the developing frog retinotectal projection. J Neurosci. 10: 1197-1216.
Gambrill AC, Barria A. (2011) NMDA receptor subunit composition controls synaptogenesis and synapse stabilization. Proc Natl Acad Sci U S A. 108: 5855-5860.
Ghiani CA, Beltran-Parrazal L, Sforza DM, et al. (2007) Genetic program of neuronal differentiation and growth induced by specific activation of NMDA receptors. Neurochem Res. 32: 363-376.
Gilbert ME, Mack CM, Lasley SM. (1996) Chronic developmental lead (Pb++) exposure increases the threshold for long-term potentiation in the rat dentate gyrus in vivo. Brain Res. 736: 118–124.
Gilbert ME, Mack CM, Lasley SM. (1999a) The influence of developmental period of lead exposure on long-term potentiation in the rat dentate gyrus in vivo. Neurotoxicology 20: 57–69.
Lasley SM, Gilbert ME. (1996) Presynaptic glutamatergic function in dentate gyrus in vivo is diminished by chronic exposure to inorganic lead. Brain Res. 736: 125–134.
Lasley SM, Gilbert ME. (2002) Rat hippocampal glutamate and GABA release exhibit biphasic effects as a function of chronic lead exposure level. Toxicol Sci. 66: 139-147.
Lasley SM, Green MC, Gilbert ME (1999). Influence of exposure period on in vivo hippocampal glutamate and GABA release in rats chronically exposed to lead. Neurotoxicology 20: 619–629.
Mattson MP, Lee RE, Adams ME, Guthrie PB, Kater SB. (1988) Interactions between entorhinal axons and target hippocampal neurons: a role for glutamate in the development of hippocampal circuitry. Neuron 1: 865-876.
Neal AP, Stansfield KH, Worley PF, Thompson RE, Guilarte TR. (2010) Lead exposure during synaptogenesis alters vesicular proteins and impairs vesicular release: Potential role of NMDA receptor-dependent BDNF signaling. Toxicol Sci. 116: 249-263.
Ruan DY, Chen JT, Zhao C, Xu YZ, Wang M, Zhao WF. (1998) Impairment of long-term potentiation and paired-pulse facilitation in rat hippocampal dentate gyrus following developmental lead exposure in vivo. Brain Res. 806, 196–201.
Xiao C, Gu Y, Zhou CY, Wang L, Zhang MM, Ruan DY, et al. Lead impairs GABAergic synaptic transmission in rat hippocampal slices: a possible involvement of presynaptic calcium channels. Brain Res. 2006; 1088: 93–100.
Zhang XL, Guariglia SR, McGlothan JL, Stansfield KH, Stanton PK, Guilarte TR. (2015) Presynaptic mechanisms of lead neurotoxicity: effects on vesicular release, vesicle clustering and mitochondria number. PLoS One. 10(5):e0127461.